One subsystem of iCBG21FR (BioModels MODEL2102050001), a genome-scale metabolic model of Corynebacterium glutamicum ATCC 13032: 4 reactions and 7 genes.

1. D-alanyl-D-alanine (DalaDala) transport via ABC system (periplasm)
   ATP [cytosol] + H2O [cytosol] + D-Alanyl-D-alanine [periplasm] → Phosphate [cytosol] + D-Alanyl-D-alanine [cytosol] + H+ [cytosol] + ADP [cytosol]
   Genes: (lcl_NC_006958_1_prot_WP_003853884_1_2530 and lcl_NC_006958_1_prot_WP_003863669_1_2314) or (lcl_NC_006958_1_prot_WP_003863669_1_2314 and lcl_NC_006958_1_prot_WP_011015284_1_2532) or (lcl_NC_006958_1_prot_WP_003853884_1_2530 and lcl_NC_006958_1_prot_WP_003863669_1_2314 and lcl_NC_006958_1_prot_WP_011015284_1_2532) or (lcl_NC_006958_1_prot_WP_003853884_1_2530 and lcl_NC_006958_1_prot_WP_011015039_1_2205 and lcl_NC_006958_1_prot_WP_011015284_1_2532) or (lcl_NC_006958_1_prot_WP_003857497_1_1889 and lcl_NC_006958_1_prot_WP_011015284_1_2532 and lcl_NC_006958_1_prot_WP_011265986_1_2531) or (lcl_NC_006958_1_prot_WP_003857497_1_1889 and lcl_NC_006958_1_prot_WP_011015039_1_2205 and lcl_NC_006958_1_prot_WP_011015284_1_2532 and lcl_NC_006958_1_prot_WP_011265986_1_2531)
   MetaNetX MNXR95677

2. L-Cysteinylglycine (Cys-Gly) transport via ABC system (periplasm)
   ATP [cytosol] + Cys-Gly [periplasm] + H2O [cytosol] → Phosphate [cytosol] + H+ [cytosol] + ADP [cytosol] + Cys-Gly [cytosol]
   Genes: (lcl_NC_006958_1_prot_WP_003857497_1_1889 and lcl_NC_006958_1_prot_WP_011015284_1_2532 and lcl_NC_006958_1_prot_WP_011265986_1_2531) or (lcl_NC_006958_1_prot_WP_003857497_1_1889 and lcl_NC_006958_1_prot_WP_011015039_1_2205 and lcl_NC_006958_1_prot_WP_011015284_1_2532 and lcl_NC_006958_1_prot_WP_011265986_1_2531)
   MetaNetX MNXR96656

3. Dipeptide transport via ABC system  cgly
   Cys-Gly [extracellular space] + ATP [cytosol] + H2O [cytosol] → H+ [cytosol] + ADP [cytosol] + Cys-Gly [cytosol] + Phosphate [cytosol]
   Genes: lcl_NC_006958_1_prot_WP_011014806_1_1888 and lcl_NC_006958_1_prot_WP_011265986_1_2531
   MetaNetX MNXR96656

4. L-Prolinylglycine (Pro-Gly) transport via ABC system (periplasm)
   ATP [cytosol] + L-Prolinylglycine [periplasm] + H2O [cytosol] → L-Prolinylglycine [cytosol] + Phosphate [cytosol] + H+ [cytosol] + ADP [cytosol]
   Genes: (lcl_NC_006958_1_prot_WP_003857497_1_1889 and lcl_NC_006958_1_prot_WP_011015284_1_2532 and lcl_NC_006958_1_prot_WP_011265986_1_2531) or (lcl_NC_006958_1_prot_WP_003857497_1_1889 and lcl_NC_006958_1_prot_WP_011015039_1_2205 and lcl_NC_006958_1_prot_WP_011015284_1_2532 and lcl_NC_006958_1_prot_WP_011265986_1_2531)
   MetaNetX MNXR103190

Subsystem: G cgb01501